# VWFA and cache domain-containing protein 1 (gene CACHD1, UniProt Q5VU97, HMDBP07529, locus 1p31.3); also called Cache domain-containing protein 1

Organism: Homo sapiens
Location: Membrane; Single-pass type I membrane protein (Potential)
General function: Cell motility
Specific function: May regulate voltage-dependent calcium channels
Domains: Cache_1 (PF02743), VWA_N (PF08399)

## Associated metabolites
Calcium

## Gene Ontology
Component: cell part; membrane

## References
PMID 14702039, PMID 15489334, PMID 16710414, PMID 17081983, PMID 17974005, PMID 10997877